Relations of Homo sapiens GCAT in Comparative Toxicogenomics Database, through Pathway Commons
This database curates links between chemicals and genes. Its gene-to-gene pairs are inferred by rule, often only because both genes are linked to the same chemical, so the cited papers may not show a direct effect.

GCAT has its expression controlled by TGFB1 [PMID 30165855].
GCAT is affected by 17beta-estradiol [PMID 30165855]; 2,3,7,8-tetrachlorodibenzodioxine [PMID 20106945, 21215274, 21632981]; Copper [PMID 20971185]; N(alpha)-methyl-L-tryptophan [PMID 31054353]; Resveratrol [PMID 23557933]; Selenium [PMID 19244175]; acrylamide [PMID 32763439]; aflatoxin B1 [PMID 19770486, 27153756]; all-trans-retinoic acid [PMID 23724009]; aristolochic acid A [PMID 33212167]; avobenzone [PMID 31016361]; belinostat [PMID 27188386]; benzo[a]pyrene [PMID 26238291]; cisplatin [PMID 27392435]; copper(II) sulfate [PMID 19549813]; cyclosporin A [PMID 25562108]; diazinon [PMID 22964155]; doxorubicin [PMID 26873546, 29803840]; entinostat [PMID 27188386]; fenofibrate [PMID 25572481]; ozone [PMID 35430440]; paracetamol [PMID 25704631]; silicon dioxide [PMID 25351596]; testosterone enanthate [PMID 17440010]; thapsigargin [PMID 22378314].
GCAT is affected by trichostatin A [PMID 27188386]; tunicamycin [PMID 22378314]; valproic acid [PMID 23179753, 24935251, 25979313, 27188386]; vorinostat [PMID 27188386].